L-threitol degradation (MetaCyc pathway; reactions matched in BKMS-react)

- L-iditol 2-dehydrogenase (EC 1.1.1.14) [Homo sapiens SORD; Mus musculus Sord; Bacillus subtilis subsp. subtilis str. 168 gutB];  (EC 1.1.1.M29): L-threitol + NAD+ = L-erythrulose + NADH + H+
   note: natural substrates
   ids: MetaCyc RXN-17764; SABIO-RK 11185
- L-erythrulose 1-kinase (EC 2.7.1.209): ATP + L-erythrulose = ADP + L-erythrulose 1-phosphate
   note: natural substrates
   ids: MetaCyc RXN-17765; BRENDA BR51712
- L-erythrulose 1-phosphate isomerase (EC 5.3.1.33): L-erythrulose 1-phosphate = D-erythrulose 4-phosphate
   note: natural substrates
   ids: MetaCyc RXN-17772; BRENDA BR51725
- ribulose-phosphate 3-epimerase (EC 5.1.3.1) [Homo sapiens RPEL1, RPE; Mus musculus Rpe; Saccharomyces cerevisiae S288C RPE1; Escherichia coli K-12 rpe; Arabidopsis thaliana RPE; Bacillus subtilis subsp. subtilis str. 168 rpe]; D-erythrulose 4-phosphate isomerase (EC 5.3.1.34): D-erythrulose 4-phosphate = D-erythrose 4-phosphate
   note: natural substrates
   ids: MetaCyc RXN-17762; BRENDA BR51726
Gene names in square brackets are Swiss-Prot proteins with that EC number.